Dias2019 - GSM model of S. pneumoniae R6 (BioModels BIOMD0000001090): Arginine and proline metabolism
Organism: Streptococcus pneumoniae R6
16 reactions and 14 genes.

- 2-Oxoglutarate + H+ + NH3 + NADPH -> H2O + NADP+ + L-Glutamate in the cytoplasmic. 2-Oxoglutarate+NH3+NADPH+H+=>L-Glutamate+NADP++H2O (EC 1.4.1.13, 1.4.1.3, 1.4.1.4), encoded by gdhA. KEGG R00248.
- ATP + L-Glutamate -> L-Glutamyl 5-phosphate + ADP in the cytoplasmic. ATP+L-Glutamate=>ADP+L-Glutamyl5-phosphate (EC 2.7.2.11), encoded by proB. KEGG R00239.
- H+ + L-Glutamyl 5-phosphate + NADPH -> L-Glutamate 5-semialdehyde + NADP+ + Orthophosphate in the cytoplasmic. L-Glutamyl5-phosphate+NADPH+H+=>L-Glutamate5-semialdehyde+Orthophosphate+NADP+ (EC 1.2.1.41), encoded by proA. KEGG R03313.
- L-Glutamate 5-semialdehyde <-> H2O + (S)-1-Pyrroline-5-carboxylate in the cytoplasmic. L-Glutamate5-semialdehyde<=>(S)-1-Pyrroline-5-carboxylate+H2O, no gene assigned. KEGG R03314.
- H+ + (S)-1-Pyrroline-5-carboxylate + NADPH -> L-Proline + NADP+ in the cytoplasmic. (S)-1-Pyrroline-5-carboxylate+NADPH+H+=>L-Proline+NADP+ (EC 1.5.1.2), encoded by proC. KEGG R01251.
- NH3 + ATP + L-Glutamate -> L-Glutamine + Orthophosphate + ADP in the cytoplasmic. ATP+L-Glutamate+NH3=>ADP+Orthophosphate+L-Glutamine (EC 6.3.1.2), encoded by glnA. KEGG R00253.
- NH3 + L-Glutamate -> H2O + L-Glutamine in the cytoplasmic. L-Glutamate+NH3=>L-Glutamine+H2O (EC 1.4.1.13, 1.4.7.1, 3.5.1.2, 3.5.1.38, 6.3.5.4, 6.3.5.5), encoded by spr0789 or carA or carB. KEGG R00256.
- NH3 + ATP + CO2 -> ADP + Carbamoyl phosphate in the cytoplasmic. ATP+NH3+CO2=>ADP+Carbamoylphosphate (EC 2.7.2.2), encoded by arcC. KEGG R00150.
- L-Citrulline + L-Aspartate + ATP -> AMP + N-(L-Arginino)succinate + Diphosphate in the cytoplasmic. ATP+L-Citrulline+L-Aspartate=>AMP+Diphosphate+N-(L-Arginino)succinate (EC 6.3.4.5), encoded by argG. KEGG R01954.
- N-(L-Arginino)succinate -> L-Arginine + Fumarate in the cytoplasmic. N-(L-Arginino)succinate=>Fumarate+L-Arginine (EC 4.3.2.1), encoded by argH. KEGG R01086.
- L-Arginine -> Agmatine + CO2 in the cytoplasmic. L-Arginine=>Agmatine+CO2 (EC 4.1.1.19), no gene assigned. KEGG R00566.
- H2O + Agmatine -> N-Carbamoylputrescine + NH3 in the cytoplasmic. Agmatine+H2O=>N-Carbamoylputrescine+NH3 (EC 3.5.3.12), encoded by spr0822. KEGG R01416.
- H2O + N-Carbamoylputrescine -> NH3 + Putrescine + CO2 in the cytoplasmic. N-Carbamoylputrescine+H2O=>Putrescine+CO2+NH3 (EC 3.5.1.53), no gene assigned. KEGG R01152.
- S-Adenosylmethioninamine + Putrescine -> H+ + 5'-Methylthioadenosine + Spermidine in the cytoplasmic. S-Adenosylmethioninamine+Putrescine=>5'-Methylthioadenosine+Spermidine+H+ (EC 2.5.1.16), encoded by speE. KEGG R01920.
- S-Adenosylmethioninamine + Spermidine <-> H+ + 5'-Methylthioadenosine + Spermine in the cytoplasmic. S-Adenosylmethioninamine+Spermidine<=>5'-Methylthioadenosine+Spermine+H+ (EC 2.5.1.16, 2.5.1.22), encoded by speE or spr0407. KEGG R02869.
- H+ + S-Adenosyl-L-methionine -> S-Adenosylmethioninamine + CO2 in the cytoplasmic. S-Adenosyl-L-methionine+H+=>S-Adenosylmethioninamine+CO2 (EC 4.1.1.50), no gene assigned. KEGG R00178.